Type: chemical
Organism: Homo sapiens

Targets:
[this chemical] down-regulates the activity of DUSP26 by chemical inhibition. PMID 19233143
[this chemical] down-regulates the activity of PTPN11 by chemical inhibition. PMID 19233143
[this chemical] down-regulates the activity of PTPN6 by chemical inhibition. PMID 19233143

Regulator: 8-Hydroxy-7-(6-sulfo-naphthalen-2-ylazo)-quinoline-5-sulfonic acid
Identifier: CID:92577